Organism: Homo sapiens

Complexes listed under this subunit:
1. [this subunit] x2 [PDB; PDB:6iip, PDB:6iiq, PDB:6iir]

Subunit: HDGFL3